Caption: A. Extracellular growth factors bind with cell receptors, activating a series of intricately regulated signaling. Tumor cells retain some levels of feedback inhibition, activation of one pathway might lead to inhibition of upstream substrates within the pathway, and/or the inhibition of compensatory pathways. Tumor cells depend on certain oncogenes for growth (“oncogene addiction”), these oncogene products provide good targets for molecularly targeted therapies. B. Molecular inhibitors suppress the overactivated growth/survival pathway, therefore tumors shrink. C. After prolonged treatment, induction of growth/survival signals of the same pathway and/or compensatory pathways leads to resistance against molecular inhibitors, which might be due to the disrupted feedback inhibitions. +++, overactivated signaling.
Paper: Resistance to Chemotherapy and Molecularly Targeted Therapies: Rationale for Combination Therapy in Malignant Melanoma. S. Wu, et al. Curr Mol Med. ;11(7):553-563. PMC4229029, F1
Pathway figure: Resistance to Chemotherapy and Molecularly Targeted Therapies: Rationale for Combination Therapy in Malignant Melanoma
